Eicosanoid synthesis
Organism: Canis familiaris. WikiPathways WP1090.
This pathway was inferred from Homo sapiens pathway WP167(r21031)] with a 70% conversion rate.
Classified as: eicosanoid biosynthetic pathway

In biochemistry, eicosanoids are signaling molecules made by oxidation of twenty-carbon essential fatty acids, (EFAs). They exert complex control over many bodily systems, mainly in inflammation or immunity, and as messengers in the central nervous system.

Source: Wikipedia

Steps of the pathway:
- Cell Membrane leads to Arachidonic acid
- Arachidonic acid leads to 5-HPETE (promoted by (ALOX5AP, ALOX5))
- Arachidonic acid leads to 12-Hydroperoxy Eicosatetraenoic Acid
- Arachidonic acid leads to 15-Hydroperoxy Eicosatetraenoic Acid (promoted by ALOX15B)
- Arachidonic acid leads to Prostaglandin H2 (promoted by (PTGS1, PTGS2))
- 5-HPETE leads to Leukotriene A4 (promoted by (ALOX5, ALOX5AP))
- 5-HPETE leads to 5-HETE (promoted by Peroxidase?)
- Leukotriene A4 leads to Leukotriene C4 (promoted by LTC4S)
- Leukotriene A4 leads to Leukotriene B4 (promoted by LTA4H)
- Leukotriene C4 leads to Leukotriene D4 (promoted by GGT1)
- Leukotriene D4 leads to Leukotriene E4 (promoted by DPEP1)
- 12-Hydroperoxy Eicosatetraenoic Acid leads to 12-HETE (promoted by Peroxidase?)
- 15-Hydroperoxy Eicosatetraenoic Acid leads to 15-HETE (promoted by Peroxidase?)
- Prostaglandin H2 leads to Thromboxane A2 (promoted by TBXAS1)
- Prostaglandin H2 leads to Prostaglandin I2 (promoted by PTGIS)
- Prostaglandin H2 leads to Prostaglandin D2 (promoted by PTGDS)
- Prostaglandin H2 leads to Prostaglandin E2 (promoted by (PTGES2, PTGES))
- Thromboxane A2 leads to Thromboxane B2
- Thromboxane A2 leads to Thromboxane A3
- Prostaglandin I2 leads to 6-Keto-Prostaglandin F2-alpha
- Prostaglandin D2 leads to Prostaglandin F2a (promoted by PGD2 11-ketoreduc)
- Prostaglandin E2 leads to Prostaglandin F2a (promoted by PGE2 9-ketoreduc)

Also drawn, without a connecting line: (PLA2G2A, PLA2G6, PNPLA8); (ALOX15, ALOX12)

Gene products (18): ALOX5AP, PTGDS, PTGES2, DPEP1, PTGIS, ALOX5, TBXAS1, PTGS1, GGT1, PLA2G6, ALOX15, ALOX15B, PTGES, LTA4H, PTGS2, LTC4S, PNPLA8, ALOX12

Small molecules: 5-HETE, 5-HPETE (HMDB0001193), Prostaglandin H2 (HMDB0001381), Leukotriene D4 (HMDB0003080), Thromboxane B2 (HMDB0003252), Prostaglandin I2 (HMDB0001335), Prostaglandin D2 (HMDB0001403), Leukotriene A4 (HMDB0001337), Prostaglandin F2a (HMDB0001139), Leukotriene C4 (HMDB0001198), Leukotriene E4 (HMDB0002200), 12-HETE, 15-HETE, Thromboxane A2 (HMDB0001452), Arachidonic acid (HMDB0001043), Leukotriene B4 (HMDB0001085)

References:
- Funk CD . PMID 11729303